CPD-19305 (cpd36812) in ModelSEED biochemistry

formula C106H179N5O51P6R, charge -5; SMILES *C[C@H](OC(=O)[C@@H](C)[NH3+])[C@H](O)[C@@H](COP(=O)([O-])OC[C@H](O)[C@H](O)[C@@H](COP(=O)([O-])OC[C@@H](O)COP(=O)([O-])OC[C@@H](O)COP(=O)([O-])O[C@H]1[C@H](O)[C@H](NC(C)=O)[C@H](OC2[C@@H](CO)O[C@H](OP(=O)([O-])OP(=O)([O-])OC/C=C(/C)CC/C=C(/C)CC/C=C(/C)CC/C=C(/C)CC/C=C(/C)CC/C=C(/C)CC/C=C(/C)CC/C=C(/C)CC/C=C(\C)CC/C=C(\C)CCC=C(C)C)[C@H](NC(C)=O)[C@H]2O)O[C@@H]1CO)O[C@H]1O[C@H](CO)[C@@H](O)[C@H](O)[C@H]1NC(C)=O)O[C@@H]1O[C@H](CO)[C@@H](O)[C@H](O)[C@H]1NC(C)=O

Synonyms: 4-O-[4-O-(D-alanyl)-2-O-(N-acetyl-glucosaminyl)-ribityl phosphate]n-(ribityl)-[di-(2R)-glycerophospho]-N-acetyl-beta-D-mannosaminyl-(1->4)-N-acetyl-alpha-D-glucosaminyl-diphospho-ditrans,octacis-undecaprenol; [(4-D-Ala)-(2-GlcNac)-Rib-ol-P]n-Rib-ol-P-Gro-P-Gro-P-ManNAc-GlcNAc-PP-undecaprenol; polyisoprenyl-poly(ribitol phosphate) teichoic acid (S. aureus)

MetaCyc CPD-19305

Formed in:
- 1-Phosphatidyl-2-O-D-Ala-Glycerol + CPD-19311 <=> L-1-PHOSPHATIDYL-GLYCEROL + CPD-19305 (rxn44678)
Consumed in:
- H2O + GlcNAc-(1->4)-MurNAc(oyl-L-Ala-gamma-D-Glu-L-Lys-(Gly)5-D-Ala-D-Ala)-diphosphoundecaprenol + CPD-19305 <=> 2 H+ + Bactoprenyl diphosphate + di-trans,poly-cis-Undecaprenyl phosphate + Rbo-P-Teichoic-aureus-peptidoglycan (rxn47076)